Organism: Mus musculus
Assembly: Heterodimer

Components:
- Itgb1 (Integrin beta-1, UniProt P09055), 1 copy
- Itgav (Integrin alpha-V, UniProt P43406), 1 copy

Evidence: biological system reconstruction evidence based on inference from background scientific knowledge used in manual assertion (ECO:0005547)
References: PMID 19693543, PMID 12297042

Complex: Integrin alphav-beta1 complex
Complex Portal accession: CPX-3130
Also called: αvβ1 integrin complex; alpha-v/beta-1 integrin complex

Cell adhesion, bi-directional signaling receptor which functions as a link between the extra-cellular matrix and the cytoskeleton. Receptor for vitronectin, cytotactin, fibronectin, fibrinogen, laminin, matrix metalloproteinase-2, osteopontin, osteomodulin, prothrombin, thrombospondin and von Willibrand Factor. Recognize the sequence R-G-D in a wide array of ligands.

Properties: Heterodimer of an alpha and a beta subunit. The alpha subunit is composed of an heavy and a light chain linked by a disulfide bond. The ligand-binding site forms in a region at the intersection of the integrin alpha-chain beta-propeller and the betaI domain, with the alpha chain being central in determining ligand specificity.

Gene Ontology: integrin-mediated signaling pathway (GO:0007229); cell-matrix adhesion (GO:0007160); alphav-beta1 integrin complex (GO:0034682); transmembrane signaling receptor activity (GO:0004888)